Pathway figure: Plausible Biosynthetic Pathway toward omega-Fluorinated Fatty Acids (ACP = Acyl Carrier Protein)
Paper: PMC8945431
Text mining of the figure suggests these Mus musculus genes: ci, oh, H20
